# cuproxidase
KEGG ortholog K14588
Symbol: cueO
EC: 1.16.3.4

[Functional classification]
KEGG Orthology (KO) > Not Included in Pathway or Brite > Unclassified: metabolism > Enzymes with EC numbers
Enzymes > 1. Oxidoreductases > 1.16  Oxidizing metal ions > 1.16.3  With oxygen as acceptor > 1.16.3.4  cuproxidase

[Genes in model organisms]
Escherichia coli K-12 MG1655: cueO

[Cross-references]
COG: COG2132

[References]
Kim C et al. Oxidation of phenolate siderophores by the multicopper oxidase encoded by the Escherichia coli yacK gene. J Bacteriol 183:4866-75 (2001) doi:10.1128/JB.183.16.4866-4875.2001
Lee SM et al. The Pco proteins are involved in periplasmic copper handling in Escherichia coli. Biochem Biophys Res Commun 295:616-20 (2002) doi:10.1016/S0006-291X(02)00726-X
Djoko KY et al. Reaction mechanisms of the multicopper oxidase CueO from Escherichia coli support its functional role as a cuprous oxidase. J Am Chem Soc 132:2005-15 (2010) doi:10.1021/ja9091903
